Reaction: (8E)-9-[(1E,3Z,6Z)-nona-1,3,6-trien-1-yloxy]non-8-enoate synthase
KEGG reaction R07867

Equation:
9(S)-HPOT <=> Colnelenic acid + H2O

Compounds:
* H2O (C00001, H2O)
* Colnelenic acid (C16320, C18H28O3)
* 9(S)-HPOT (C16321, C18H30O4)

Substrate-product pairs:
* Colnelenic acid / 9(S)-HPOT (RC02103)

Pathways:
* alpha-Linolenic acid metabolism (map00592)
* Biosynthesis of secondary metabolites (map01110)

Enzymes:
* colneleate synthase (EC 4.2.1.121)
